RARG+CRABP2
Organism: Homo sapiens

Ligands in cell-cell communication lists:
1. RA (made or released through ALDH1A1+ALDH1A1): listed by CellChatDB v2; RA signalling; non-protein signaling
2. RA (made or released through ALDH1A2): listed by CellChatDB v2; RA signalling; non-protein signaling
3. RA (made or released through ALDH1A3): listed by CellChatDB v2; RA signalling; non-protein signaling
4. atRetinoicAcid (made or released through ALDH1A1): listed by CellPhoneDB v5; Signaling by Retinoic Acid; ligand-receptor
5. atRetinoicAcid (made or released through ALDH1A2): listed by CellPhoneDB v5; Signaling by Retinoic Acid; ligand-receptor
6. atRetinoicAcid (made or released through ALDH1A3): listed by CellPhoneDB v5; Signaling by Retinoic Acid; ligand-receptor